toloxatone
Rattus norvegicus, Comparative Toxicogenomics Database, MeSH C010798

Toloxatone results in decreased activity of protein:
- Maoa (PMID 15178694)
